Organism: Homo sapiens

Regulation collected from pathway and interaction resources:
1. TP53 (Cellular tumor antigen p53) represses transcription of [this gene product] [SIGNOR; PMID 30755245]
2. hsa-miR-125b targets the mRNA of [this gene product] [miRTarBase; PMID 27518550, 33121314]

Intercellular roles and location: intracellular, plasma membrane, transmembrane

Target: DRAM2
Identifier: Q6UX65
Protein name: DNA damage-regulated autophagy modulator protein 2